MNXR181824: aldehyde dehydrogenase [NAD(P)+]

Reaction: NADH + (2S)-hydroxytetradecanoate = 4,9-dimethyldodeca-2,4,6,8,10-pentaenedial + NAD(+) + H2O
Not balanced or not checked.
Compounds:
- NADH (MNXM10; chebi:57945), C21H27N7O14P2, charge -2, SMILES NC(=O)C1=CN([C@@H]2O[C@H](COP(=O)([O-])OP(=O)([O-])OC[C@H]3O[C@@H](N4C=NC5=C4N=CN=C5N)[C@H](O)[C@@H]3O)[C@@H](O)[C@H]2O)C=CC1
- (2S)-hydroxytetradecanoate (MNXM35179; chebi:85637), C14H27O3, charge -1, SMILES CCCCCCCCCCCC[C@H](O)C(=O)[O-]
- 4,9-dimethyldodeca-2,4,6,8,10-pentaenedial (MNXM3179; chebi:53171), C14H16O2, charge 0, SMILES CC(/C=C/C=O)=C\C=C\C=C(C)\C=C\C=O
- NAD(+) (MNXM8; chebi:57540), C21H26N7O14P2, charge -1, SMILES NC(=O)C1=CC=C[N+]([C@@H]2O[C@H](COP(=O)([O-])OP(=O)([O-])OC[C@H]3O[C@@H](N4C=NC5=C4N=CN=C5N)[C@H](O)[C@@H]3O)[C@@H](O)[C@H]2O)=C1
- H2O (WATER; mnx:WATER), H2O, charge 0, SMILES [H]O[H]
EC numbers: 1.2.1.5 (aldehyde dehydrogenase [NAD(P)(+)])

The same reaction in each source database:
- ModelSEED rxn36509 (aldehyde dehydrogenase [NAD(P)+]; ALDEHYDE-DEHYDROGENASE-NADORNOP+-RXN.c.metaexp.CPD-7202_CPD-8471_NAD_NADH; ALDH; aldehyde:NAD(P)+ oxidoreductase): H2O + NAD + 10 H+ + 4,9-dimethyldodeca-2,4,6,8,10-pentaene-1,12-dial = NADH + 2S-Hydroxytetradecanoate
